Pathway figure: Possible mechanisms of SCFAs-induced epigenetic modifications to improve NAFLD
Paper: Short-chain fatty acids in nonalcoholic fatty liver disease: New prospects for short-chain fatty acids as therapeutic targets. Xinyu Li, et al. Heliyon. 2024 Mar 15;10(5). PMC10937592, F5
Automatic matches of the figure's words to Homo sapiens gene names (unchecked): DNMT1, MBD2, MTOR, YY1, MIR378A

Caption: Possible mechanisms of SCFAs-induced epigenetic modifications to improve NAFLD. (a) SCFAs reduce the DNA methylation portion of the adiponectin and resistin promoters, which was mediated by reducing the expressions of DNMT1 and MBD2, suppressing the binding of these enzymes to the promoters of adiponectin and resistin. The mRNA expression of adiponectin and resistin is upregulated due to demethylation of gene promoter, thus restoring gene transcription. Among them, adiponectin and resistin can effectively improve NAFLD. (b) SCFAs modulate chromatin by inhibiting HDACs to increase acetylation and phosphorylation of the p70 S6 kinase and phosphorylation rS6, while regulating the mTOR pathway required for T-cell production, thereby suppressing the T-cell immune response to regulate metabolic inflammatory responses in the liver. (c) SCFAs inhibit WAT production by regulating the methylation level of the miR-378A/YY1 promoter in the host and the expression of the miR-181. SCFAs, short-chain fatty acids; DNMT1, DNA methyltransferases 1; MBD2, methyl CpG-binding structural domain protein 2; NAFLD, Nonalcoholic fatty liver disease; mTOR, mechanistic target of rapamycin; WAT, white adipose tissue
